# STK38
Type: protein
Organism: Homo sapiens
Identifier: Q15208
Protein name: Serine/threonine-protein kinase 38

Curated causal relations that act on it:
- MAP3K2 (Mitogen-activated protein kinase kinase kinase 2) stabilizes STK38 by phosphorylation at Ser91 (LGLEDFEsLKVIGRG).
  Evidence (PMID 31690749; Homo sapiens): Our data suggest that Ser91 phosphorylation of STK38 by MEKK2 possibly blocks the interaction of calpain with STK38 or disrupts proper conformation for cleaving, thereby protecting STK38 from calpain-dependent degradation.
- STK24 (Serine/threonine-protein kinase 24) up-regulates STK38 by phosphorylation at Thr444 (DWVFINYtYKRFEGL).
  Evidence (PMID 16314523; Homo sapiens, HEK-293 cell): Ndr1/ndr2 protein kinase is activated by phosphorylation on the activation loop phosphorylation site ser281/ser282 and the hydrophobic motif phosphorylation site thr444/thr442. Autophosphorylation of ndr is responsible for phosphorylation on ser281/ser282, whereas thr444/thr442 is targeted by an upstream kinase. Here we show that mst3, a mammalian ste20-like protein kinase, is able to phosphorylate ndr protein kinase at thr444/thr442. In vitro, mst3 selectively phosphorylated thr442 of ndr2, resulting in a 10-fold stimulation of ndr activity.
- STK38 (Serine/threonine-protein kinase 38) up-regulates STK38 by phosphorylation at Thr444 (DWVFINYtYKRFEGL), Ser281 (NRRQLAFsTVGTPDY), Thr74 (SAHARKEtEFLRLKR).
  Evidence (PMID 12493777; Homo sapiens): We found that ndr1 autophosphorylates in vitro predominantly on ser-281 and to a lesser extent on thr-74 and thr-444. All of these residues proved to be crucial also for ndr1 activity in vivo
  Evidence (PMID 16314523; Homo sapiens, HEK-293 cell): Ndr1/ndr2 protein kinase is activated by phosphorylation on the activation loop phosphorylation site ser281/ser282 and the hydrophobic motif phosphorylation site thr444/thr442. Autophosphorylation of ndr is responsible for phosphorylation on ser281/ser282, whereas thr444/thr442 is targeted by an upstream kinase. Here we show that mst3, a mammalian ste20-like protein kinase, is able to phosphorylate ndr protein kinase at thr444/thr442. In vitro, mst3 selectively phosphorylated thr442 of ndr2, resulting in a 10-fold stimulation of ndr activity.
- STK4 (Serine/threonine-protein kinase 4) up-regulates the activity of STK38 by phosphorylation at Thr444 (DWVFINYtYKRFEGL).
  Evidence (PMID 19062280; Homo sapiens): Although MST1, MST2, and MST3 potently activated NDR1 in vitro, MST4 had only a minor effect. Indeed, NDR1 phosphorylated at Thr444 by MST1 displayed greatly (7-fold) enhanced protein kinase activity.
- GSK3B (Glycogen synthase kinase-3 beta) down-regulates the activity of STK38 by phosphorylation at Thr7 (tPCSSMSN), Ser6 (sTPCSSMS).
  Evidence (PMID 22142472; Homo sapiens): Our results indicate that that GSK-3β inhibits STK38's full activation, and suggest that STK38 activation is required to prevent cell death in response to oxidative stress. Second, we demonstrated that GSK-3beta interacted with STK38, that GSK-3beta phosphorylated residues S6 and T7 of STK38 (and did so efficiently following PKA pretreatment), and that mutations at two priming phosphorylation sites (S10 and S11) attenuated the phosphorylation of two other sites S6/T7 by GSK-3 in vitro.
  Evidence (PMID 22142472; in vitro): GSK-3β phosphorylated STK38 on residues S6 and T7 in vitro, depending largely on a PKA-mediated priming phosphorylation of STK38 on residues S10 and S11, respectively. Our results indicate that that GSK-3β inhibits STK38's full activation, and suggest that STK38 activation is required to prevent cell death in response to oxidative stress.
- PLK1 (Serine/threonine-protein kinase PLK1) down-regulates the activity of STK38 by phosphorylation at Thr183 (TLLMKKDtLTEEETQ), Thr407 (EIKSIDDtSNFDEFP), Thr7 (tPCSSMSN).
  Evidence (PMID 26057687; Homo sapiens): Our findings illustrate a unique molecular mechanism underlying PLK1 dependent inactivation of NDR1 and define a novel role for PLK1-NDR1 signaling cascade in governing accurate spindle orientation to ensure faithful chromosome segregation in mitosis. PLK1 phosphorylates NDR1 at three putative threonine residues (T7, T183 and T407) at mitotic entry, which elicits PLK1 dependent suppression of NDR1 activity and ensures correct spindle orientation in mitosis.
  Evidence (PMID 26057687; Homo sapiens, HeLa cell): Here, we identified a conserved signaling axis in which NDR1 kinase activity is regulated by PLK1 in mitosis. PLK1 phosphorylates NDR1 at three putative threonine residues (T7, T183 and T407) at mitotic entry, which elicits PLK1-dependent suppression of NDR1 activity and ensures correct spindle orientation in mitosis.
- PRKACA (cAMP-dependent protein kinase catalytic subunit alpha) down-regulates the activity of STK38 by phosphorylation at Ser10 (MTGSTPCsSMSNHTK), Ser11 (TGSTPCSsMSNHTKE).
  Evidence (PMID 22142472; in vitro): GSK-3β phosphorylated STK38 on residues S6 and T7 in vitro, depending largely on a PKA-mediated priming phosphorylation of STK38 on residues S10 and S11, respectively. Our results indicate that that GSK-3β inhibits STK38's full activation, and suggest that STK38 activation is required to prevent cell death in response to oxidative stress.